Sec22b: innate immunity interactions
Curated in InnateDB. Organism: Mus musculus.

- Eed physically associates with Sec22b (physical association). coimmunoprecipitation, stem cell, embryo, PMID 24457600